An enzyme

## Reaction
N-benzoyl-D-arginine-4-nitroanilide + H2O = N-benzoyl-D-arginine + 4-nitroaniline

## Reactions in KEGG
N-Benzoyl-D-arginine-4-nitroanilide + H2O <=> N-Benzoyl-D-arginine + 4-Nitroaniline (R04113)

## Substrates
N-benzoyl-D-arginine-4-nitroanilide; H2O

## Products
N-benzoyl-D-arginine; 4-nitroaniline

This enzyme is D-benzoylarginine-4-nitroanilide amidase.
EC 3.5.1.72
Class: Hydrolases > Acting on carbon-nitrogen bonds, other than peptide bonds > In linear amides
Systematic name: N-benzoyl-D-arginine-4-nitroanilide amidohydrolase
Also called: benzoyl-D-arginine arylamidase; D-BAPA-ase

## History
EC 3.5.1.72 created 1992

## References
Gofshtein-Gandman LV et al. Bacteria of the genus Bacillus have a hydrolase stereospecific to the D isomer of benzoyl-arginine-p-nitroanilide. J Bacteriol 170:5895-900 (1988) PMID:3142860
